Reaction: PMF (MNXM01) [side 1] + alpha-D-xylulofuranose (MNXM1371293) [side 1] = PMF (MNXM01) [side 2] + alpha-D-xylulofuranose (MNXM1371293) [side 2]
Mass and charge balanced. Transport between compartments.
Compounds:
- PMF (MNXM01; mnx:PMF), H, charge 1, SMILES [H+]
- alpha-D-xylulofuranose (MNXM1371293; chebi:188998), C5H10O5, charge 0, SMILES OC[C@]1(O)OC[C@@H](O)[C@@H]1O

The same reaction in each source database:
- ModelSEED: H+ [outside] + D-Lyxulose [outside] = H+ [inside] + D-Lyxulose [inside]

Names: TRANS-RXNAVI-26524.ce.brachyexp.D-XYLULOSE_D-XYLULOSE

Source identifiers: ModelSEED rxn29637
MetaNetX MNXR178923
